Regulon: LexA regulon
Organism: Clostridium bolteae ATCC BAA-613
Source: RegPrecise 3
Regulator type: Transcription factor
Regulation mode: repressor
Size: 12 genes in 7 operons
Method: comparative genomics reconstruction; positions are relative to the first gene's start codon
Biological process: SOS response
Effector: DNA damage
Regulator family: LexA
Regulator locus tag: CLOBOL_03828
Regulog: LexA - Clostridia-3

Regulated operons:
Operon lexA
  Sites: CAGAACGTCTGTTCTT at -46 (score 4.5); CAGAACAAATGTTTGT at -8 (score 5.1)
  lexA (CLOBOL_03828): SOS-response repressor and protease LexA (EC 3.4.21.88)
Operon COG4277-BACPEC_02112
  Sites: AAGAACAAATGTTCTT at -8 (score 5.2); GCAAACATACGTTCTG at 50 (score 4.7)
  COG4277 (CLOBOL_04661): Predicted DNA-binding protein with the Helix-hairpin-helix motif
  BACPEC_02112 (CLOBOL_04660): Uracil-DNA glycosylase, family 1
Operon recA-recX
  Site: GAGAACATTTGTTCGC at -8 (score 4.9)
  recA (CLOBOL_02320): Recombination protein A
  recX (CLOBOL_02319): regulatory protein RecX
Operon umuC-BACPEC_01776
  Site: AAGAACAAATGTTCGA at -122 (score 5.3)
  umuC (CLOBOL_00438): DNA polymerase V involved in DNA-repair
  BACPEC_01776 (CLOBOL_00437): hypothetical protein
Operon PF01476
  Sites: ACAAACATTTGTTCTG at -160 (score 5.1); AAGAACAGACGTTCTG at -122 (score 4.5)
  PF01476 (CLOBOL_03827): Peptidoglycan-binding lysin domain
Operon GNAT-COG4422
  Site: ACAAACAAATGTTCTG at -8 (score 5.1)
  GNAT (CLOBOL_06773): GCN5-related N-acetyltransferase
  COG4422 (CLOBOL_06771): Bacteriophage protein gp37
Operon PS51257-unuC2
  Site: TAGAACATATGTTCTG at -34 (score 5.1)
  PS51257 (CLOBOL_04045): hypothetical protein
  unuC2 (CLOBOL_04044): DNA polymerase V involved in DNA-repair
